An enzyme

Reaction
- Hydrolysis of (1->6)-alpha-D-glucosidic branch linkages in glycogen, amylopectin and their beta-limit dextrins

Reactions in KEGG
- Starch + n H2O <=> (n+1) Maltodextrin (R11261)

Pathways
- Starch and sucrose metabolism (map00500)
- Metabolic pathways (map01100)
- Biosynthesis of secondary metabolites (map01110)

The enzyme described above: isoamylase
EC 3.2.1.68
Class: Hydrolases > Glycosylases > Glycosidases, i.e. enzymes that hydrolyse O- and S-glycosyl compounds
Systematic name: glycogen 6-alpha-D-glucanohydrolase
Also called: debranching enzyme; glycogen alpha-1,6-glucanohydrolase

Comment
- Also readily hydrolyses amylopectin. Differs from EC 3.2.1.41 (pullulanase) and EC 3.2.1.142 (limit dextrinase) by its inability to hydrolyse pullulan, and by limited action on alpha-limit dextrins. Maltose is the smallest sugar it can release from an alpha-(1->6)-linkage.

Orthologs
- isoamylase (ISA, treX, K01214): Arabidopsis DBE1, ISA1, ISA3

History
- EC 3.2.1.68 created 1972, modified 1976, modified 2000

References
- Yokobayashi K et al. Purification and properties of Pseudomonas isoamylase. Biochim Biophys Acta 212:458-69 (1970) PMID:5456995
